Pathway figure: Essential molecules of the mammalian Hedgehog signaling pathway and their interactions
Paper: Hedgehog Signaling in Colorectal Cancer: All in the Stroma?. Natalie Geyer, et al. Int J Mol Sci. 2021 Feb;22(3):1025. PMC7864206, F1
Automatic matches of the figure's words to Homo sapiens gene names (unchecked): DISP1, SCUBE2, SUFU, GLI2, GLI3, PTCH1, SMO, GLI1, HHAT

Caption: Essential molecules of the mammalian Hedgehog signaling pathway and their interactions. (a) In the producing cell, Hedgehog (Hh) ligands are formed as precursor proteins and undergo posttranslational modification within the endoplasmatic reticulum (ER) and Golgi apparatus. The C-terminus is cleaved and degraded by the proteasome. The former N-terminus is palmitoylated and conjugated with a cholesterol moiety by Hh acetyltransferase (HHAT), as well as autocatalytically. Secretion is facilitated by cell membrane-residing Dispatched 1 (DISP1) and its cofactor SCUBE2. (b) In the absence of Hh ligands, Patched 1 (PTCH1) prevents Smoothened (SMO) from entering the primary cilium. Full-length Glioma-associated oncogenes 2 and 3 (GLI2/3) transcription factors accumulate within the primary cilium in a complex with Suppressor of fused (SUFU). GLI2/3 factors are phosphorylated at their repressor domains, triggering proteolytical cleavage into truncated repressor proteins, which can enter the nucleus and inhibit the expression of Hh target genes (GLI2/3 in red). (c) Hh ligands interact with PTCH1, which releases repression of SMO. SMO accumulates at the top of the primary cilium and full-length GLI2/3 is released from its inhibitor SUFU. GLI2/3 are further phosphorylated at their activator domains. The activated proteins (GLI2/3 in green) enter the nucleus and activate the expression of Hh target genes, including GLI1 and PTCH1.
